cellobiose degradation locus of Streptococcus pneumoniae (PUL0186)

Experimentally studied polysaccharide utilization locus (dbCAN-PUL).
Substrate: cellobiose
Direction: degradation
Organism: Streptococcus pneumoniae
Genome: AE007317.1, 274499-281042
Loci: spr0276-spr0282
Evidence: gene deletion mutant and growth assay
PMID: 17028271
CAZyme families: GH1
Paper: The two-component regulatory system TCS08 is involved in cellobiose metabolism of Streptococcus pneumoniae R6. 17028271, J Bacteriol. 2007 Feb;189(4):1342-50. doi: 10.1128/JB.01170-06. Epub 2006 Oct 6.

The two-component system TCS08 is one of the regulatory systems that is important for virulence of Streptococcus pneumoniae. In order to investigate the TCS08 regulon, we have analyzed transcription profiles of mutants derived from S. pneumoniae R6 by microarray analysis. Since deletion mutants are often without a significant phenotype, we constructed a mutation in the histidine kinase HK08, T133P, in analogy to the phosphatase mutation T230P in the H box of the S. pneumoniae CiaH kinase described recently (D. Zahner, K. Kaminski, M. van der Linden, T. Mascher, M. Merai, and R. Hakenbeck, J. Mol. Microbiol. Biotechnol. 4:211-216, 2002). In addition, a deletion mutation was constructed in rr08, encoding the cognate response regulator. The most heavily suppressed genes in the hk08 mutant were spr0276 to spr0282, encoding a putative cellobiose phosphoenolpyruvate sugar phosphotransferase system (PTS). Whereas the R6 Sm(r) parent strain and the Deltarr08 mutant readily grew on cellobiose, the hk08 mutant and selected mutants with deletions in the PTS cluster did not, strongly suggesting that TCS08 is involved in the catabolism of cellobiose. Homologues of the TCS08 system were found in closely related streptococci and other gram-positive cocci. However, the genes spr0276 to spr0282, encoding the putative cellobiose PTS, represent a genomic island in S. pneumoniae and homologues were found in Streptococcus gordonii only, suggesting that this system might contribute to the pathogenicity potential of the pneumococcus.

Genes in order:

spr0276 (bglA), 1-1437 (+): CAZyme, GH1
spr0277, 1489-1728 (+): transporter, TC 2.A.123.2.6
spr0278 (PTS-EII), 1831-2172 (+): Phosphotransferase system sugar-specific EII component
spr0279 (bglG), 2290-4269 (+): transcription factor, HTH_11,Mga,DBD-SUPERFAMILY + 0039384,DBD-SUPERFAMILY + 0039384
spr0280 (PTS-EII), 4279-4593 (+): transporter, TC 4.A.3.2.6
spr0281, 4612-5118 (+): Hypothetical protein
spr0282 (PTS-EII), 5198-6544 (+): transporter, TC 4.A.3.2.3